RHEA:82435: (S)-2,3-epoxysqualene + reduced [NADPH--hemoprotein reductase] + O2 = (3S,22S)-2,3:22,23-diepoxysqualene + oxidized [NADPH--hemoprotein reductase] + H2O + H(+)

Left side:
- (S)-2,3-epoxysqualene: CHEBI:15441; formula C30H50O, charge 0; SMILES CC(C)=CCC/C(C)=C/CC/C(C)=C/CC/C=C(\C)CC/C=C(\C)CC[C@@H]1OC1(C)C
- reduced [NADPH--hemoprotein reductase]: GENERIC:11964; reactive part FMNH2 (CHEBI:57618)
- O2 [dioxygen]: CHEBI:15379; formula O2, charge 0; SMILES O=O
Right side:
- (3S,22S)-2,3:22,23-diepoxysqualene [(3S,22S)-2,3:22,23-diepoxy-2,3,22,23-tetrahydrosqualene]: CHEBI:138307; formula C30H50O2, charge 0; SMILES C/C(=C\CC/C=C(\C)CC/C=C(\C)CC[C@@H]1OC1(C)C)CC/C=C(\C)CC[C@@H]1OC1(C)C
- oxidized [NADPH--hemoprotein reductase]: GENERIC:11965; reactive part FMN (CHEBI:58210)
- H2O [water]: CHEBI:15377; formula H2O, charge 0; SMILES O
- H(+) [hydron]: CHEBI:15378; formula H, charge 1; SMILES [H+]
Reaction SMILES (left to right): CC(C)=CCC/C(C)=C/CC/C(C)=C/CC/C=C(\C)CC/C=C(\C)CC[C@@H]1OC1(C)C.CC1=C(C)C=C2C(=C1)NC1=C(NC(=O)NC1=O)N2C[C@H](O)[C@H](O)[C@H](O)COP(=O)([O-])[O-].O=O>>C/C(=C\CC/C=C(\C)CC/C=C(\C)CC[C@@H]1OC1(C)C)CC/C=C(\C)CC[C@@H]1OC1(C)C.CC1=C(C)C=C2C(=C1)/N=C1/C(=O)[N-]C(=O)N=C1N2C[C@H](O)[C@H](O)[C@H](O)COP(=O)([O-])[O-].[H]O[H].[H+]
Status: approved, chemically balanced.

Literature: PMID:17426032
